UMP biosynthesis via de novo pathway in Lactobacillus johnsonii (strain CNCM I-12250 / La1 / NCC 533)

Class: Pyrimidine metabolism

Member: Dihydroorotate dehydrogenase A (fumarate), gene pyrD (LJ_1281), UniProt Q74J29, EC 1.3.98.1
  (S)-dihydroorotate + fumarate = orotate + succinate [RHEA:30059]
  Cofactors: FMN
  Location: Cytoplasm
  Function: Catalyzes the conversion of dihydroorotate to orotate with fumarate as the electron acceptor.

Sub-pathway: (S)-dihydroorotate from bicarbonate
Step 1 of 3: Carbamoyl phosphate synthase large chain, gene carB (LJ_1276), UniProt Q74J34, EC 6.3.4.16, 6.3.5.5
  hydrogencarbonate + L-glutamine + 2 ATP + H2O = carbamoyl phosphate + L-glutamate + 2 ADP + phosphate + 2 H(+) [RHEA:18633]
  hydrogencarbonate + NH4(+) + 2 ATP = carbamoyl phosphate + 2 ADP + phosphate + 2 H(+) [RHEA:18029]
  Cofactors: Mg(2+), Mn(2+)
  Evidence for the pathway: by sequence model
Step 2 of 3: Aspartate carbamoyltransferase catalytic subunit, gene pyrB (LJ_1279), UniProt Q74J31, EC 2.1.3.2
  carbamoyl phosphate + L-aspartate = N-carbamoyl-L-aspartate + phosphate + H(+) [RHEA:20013]
  Function: Catalyzes the condensation of carbamoyl phosphate and aspartate to form carbamoyl aspartate and inorganic phosphate, the committed step in the de novo pyrimidine nucleotide biosynthesis pathway.
  Evidence for the pathway: by sequence model
Step 3 of 3: Dihydroorotase, gene pyrC (LJ_1278), UniProt Q74J32, EC 3.5.2.3
  (S)-dihydroorotate + H2O = N-carbamoyl-L-aspartate + H(+) [RHEA:24296]
  Cofactors: Zn(2+)
  Evidence for the pathway: by sequence model

Sub-pathway: UMP from orotate
Step 1 of 2: Orotate phosphoribosyltransferase, gene pyrE (LJ_1283), UniProt Q74J27, EC 2.4.2.10
  orotidine 5'-phosphate + diphosphate = orotate + 5-phospho-alpha-D-ribose 1-diphosphate [RHEA:10380]
  Cofactors: Mg(2+)
  Evidence for the pathway: by sequence model
Step 2 of 2: Orotidine 5'-phosphate decarboxylase, gene pyrF (LJ_1282), UniProt Q74J28, EC 4.1.1.23
  orotidine 5'-phosphate + H(+) = UMP + CO2 [RHEA:11596]
  Function: Catalyzes the decarboxylation of orotidine 5'-monophosphate (OMP) to uridine 5'-monophosphate (UMP).
  Evidence for the pathway: by sequence model
